Organism: Thermus thermophilus (strain ATCC 27634 / DSM 579 / HB8)

Sub-pathway: alpha-ribazole from 5,6-dimethylbenzimidazole
Step 1 of 2: Nicotinate-nucleotide--dimethylbenzimidazole phosphoribosyltransferase, gene cobT (TTHB048), UniProt Q7SIC7, EC 2.4.2.21
  5,6-dimethylbenzimidazole + nicotinate beta-D-ribonucleotide = alpha-ribazole 5'-phosphate + nicotinate + H(+) [RHEA:11196]
  Evidence for the pathway: by sequence model

Pathway: alpha-ribazole biosynthesis (nucleoside biosynthesis) in Thermus thermophilus (strain ATCC 27634 / DSM 579 / HB8).
